Organism: Homo sapiens

Regulation collected from pathway and interaction resources:
STAT6 (Signal transducer and activator of transcription 6) regulates transcription of [this gene product] [PAZAR; PMID 21828071]

Intercellular roles and location: intracellular

Target: FCSK
Identifier: Q8N0W3
Protein name: L-fucose kinase